Organism: Mus musculus

Ligands in cell-cell communication lists:
- [this receptor]: listed by CellChatDB v2, ConnectomeDB2025; PCDH signalling; cell-cell contact; PMID 35253643, 32694982, 20679223, 25171406

Receptor: Pcdhgc3